Type: synthetic organic

Targets:
CoV 3C-like (main) protease (inhibitor, inhibition; pIC50 7.0; mers-cov; PMID 39577571)
CoV 3C-like (main) protease (inhibitor, inhibition; pIC50 8.1; sars-cov-2; PMID 39577571)
CoV 3C-like (main) protease (inhibitor, inhibition; pKi 8.6; sars-cov-2; PMID 39577571)
CoV 3C-like (main) protease (inhibitor, inhibition; pIC50 8.0; sars-cov; PMID 39577571)

Ligand: AB-343